Enzyme: methyl acetate hydrolase
EC 3.1.1.114
Class: Hydrolases > Acting on ester bonds > Carboxylic-ester hydrolases
Systematic name: methyl acetate acetohydrolase
Also called: acmB (gene name)

Reaction
* methyl acetate + H2O = acetate + methanol

Reactions in KEGG
* Methyl acetate + H2O <=> Acetate + Methanol (R10705)

Substrates
* methyl acetate; H2O

Products
* acetate; methanol

Pathways
* Butanoate metabolism (map00650)
* Metabolic pathways (map01100)

Comment
* The enzyme, characterized from the bacterium Gordonia sp. TY-5, participates in a propane utilization pathway.

Orthologs
* methyl acetate hydrolase (acmB, K18372)

History
* EC 3.1.1.114 created 2019

References
* Kotani T et al. Novel acetone metabolism in a propane-utilizing bacterium, Gordonia sp. strain TY-5. J Bacteriol 189:886-93 (2007) PMID:17071761
